Automatic matches of the figure's words to Homo sapiens gene names (unchecked): GCG, GNAQ, ELF2, ADCY2, DAO, POR, PI3, F2, HRC, PLN, HLA-DRB1, PKM, MCU, CIT, 100187907, SVIP, CRTC2, PPARA, SELL, MAL, SKA1, COIL, GPT
Automatic matches of the figure's words to Mus musculus gene names (unchecked): Gcg, It, Gnaq, Elf2, Adcy2, Dao, Por, F2, Hrc, Pln, Pkm, Mcu, Cit, Acc, Char1, Svip, Crtc2, Ppara, Sell, Mal, sal, H20, Ska1, Coil, Gpt

Caption: (A) Significantly enriched KEGG pathways in the calcium signaling pathway. (B) Significantly enriched KEGG pathways in the glucagon signaling pathway. (C) Significantly enriched KEGG pathways in protein processing in the endoplasmic reticulum. Upregulated DEGs are marked in red; pictures were drawn with KEGG Mapper (www.kegg.jp/kegg/tool/map_pathway2.html (accessed on 27 December 2021)).
Paper: Integrating Network Pharmacology and Transcriptomic Strategies to Explore the Pharmacological Mechanism of Hydroxysafflor Yellow A in Delaying Liver Aging. Jie Kong, et al. Int J Mol Sci. 2022 Nov;23(22):14281. PMC9697017, F6
Pathway figure: Integrating Network Pharmacology and Transcriptomic Strategies to Explore the Pharmacological Mechanism of Hydroxysafflor Yellow A in Delaying Liver Aging
